VASP: innate immunity interactions
Curated in InnateDB. Organism: Homo sapiens.

Complex of 9 interactors (physical association). coimmunoprecipitation, myeloblast, promyelocytic leukemia cell line, PMID 21876773
HIF1A interacts with VASP (physical association; VASP dna). electrophoretic mobility supershift assay, epithelial cell, embryonic kidney cell line, PMID 22320863
VASP interacts with IRAK1 (physical association). anti bait coimmunoprecipitation, monocyte, peripheral blood, PMID 20044140; affinity chromatography technology, PMID 20044140
VASP physically interacts with PAK1 (physical interaction). anti bait coimmunoprecipitation, kidney, PMID 16490784